Organism: Homo sapiens

Complexes listed under this subunit:
1. [this subunit] x2 [PDB; PDB:7laf]

Subunit: ALOX15B